CGP 57380
Homo sapiens, Comparative Toxicogenomics Database, MeSH C466997

CGP 57380 results in decreased phosphorylation of protein:
- EIF4E (PMID 12781867)

CGP 57380 results in decreased activity of protein:
- MKNK1 (PMID 18299328)

Interactions in context:
- CGP 57380 inhibits the reaction [Arsenic Trioxide results in increased phosphorylation of and results in increased activity of EIF4E protein] (PMID 18299328)
- CGP 57380 inhibits the reaction [[Arsenic Trioxide results in increased phosphorylation of and results in increased activity of MKNK1 protein] which results in increased phosphorylation of EIF4E protein] (PMID 18299328)
- CGP 57380 inhibits the reaction [Arsenic Trioxide results in increased phosphorylation of EIF4E protein] (PMID 29042487)
- CGP 57380 inhibits the reaction [arsenite results in increased phosphorylation of EIF4E protein] (PMID 12781867)
- CGP 57380 inhibits the reaction [Cisplatin results in increased phosphorylation of EIF4E protein] (PMID 25923732)
- CGP 57380 inhibits the reaction [sodium arsenite promotes the reaction [EIF4E protein modified form binds to EIF4ENIF1 protein]] (PMID 25923732)
- CGP 57380 inhibits the reaction [sodium arsenite results in increased phosphorylation of EIF4E protein] (PMID 25923732)
- CGP 57380 inhibits the reaction [Tetradecanoylphorbol Acetate results in increased phosphorylation of EIF4E protein] (PMID 12781867)
- MAPK14 protein mutant form inhibits the reaction [CGP 57380 inhibits the reaction [arsenite results in increased phosphorylation of EIF4E protein]] (PMID 12781867)

Effects on cell and tissue processes:
- CGP 57380 promotes the reaction [Arsenic Trioxide results in increased apoptotic process], in Brain, Mesenchymal Stem Cells, Cell Line, Tumor (PMID 29042487)
- CGP 57380 results in increased apoptotic process, in Brain, Mesenchymal Stem Cells, Cell Line, Tumor (PMID 29042487)
- [CGP 57380 results in increased susceptibility to Arsenic Trioxide] promotes the reaction [Arsenic Trioxide results in decreased cell growth], in Brain, Cell Line, Tumor (PMID 29042487)
